cytidylyl molybdenum cofactor sulfurylation (MetaCyc pathway; reactions matched in BKMS-react)

1. L-cysteine + [cytidylyl molybdenum cofactor chaperone]-cytidylyl molybdenum cofactor + reduced two electron carrier = L-alanine + [cytidylyl molybdenum cofactor chaperone]-cytidylyl molybdenum cofactor (sulfo-dioxo) + H2O + oxidized electron carrier
   enzyme: cysteine desulfurase (EC 2.8.1.7) [Homo sapiens NFS1; Mus musculus Nfs1; Saccharomyces cerevisiae S288C NFS1; Escherichia coli K-12 csdA, iscS, sufS; Arabidopsis thaliana NFS2, NIFS1; Bacillus subtilis subsp. subtilis str. 168 iscS1, iscS2, nifS, sufS]
   note: Note: this reaction, as defined by the enzyme commission based on the literature, is unbalanced regarding charge, and indicates that an as yet unknown factor must participate in it.; natural substrates, generic, protein
   ids: MetaCyc RXN-21560
2. cytidylyl molybdenum cofactor (trioxo) + cytidylyl molybdenum cofactor chaperone = [cytidylyl molybdenum cofactor chaperone]-cytidylyl molybdenum cofactor
   enzyme: no enzyme assigned
   note: natural substrates, protein
   ids: MetaCyc RXN-21561
Gene names in square brackets are Swiss-Prot proteins with that EC number.